Potassium voltage-gated channel subfamily KQT member 2 (gene KCNQ2, UniProt O43526, HMDBP10839, locus 20q13.3); also called KQT-like 2, Neuroblastoma-specific potassium channel subunit alpha KvLQT2, Voltage-gated potassium channel subunit Kv7.2

Organism: Homo sapiens
Location: Membrane; Multi-pass membrane protein
General function: Involved in potassium channel activity
Specific function: Probably important in the regulation of neuronal excitability. Associates with KCNQ3 to form a potassium channel with essentially identical properties to the channel underlying the native M-current, a slowly activating and deactivating potassium conductance which plays a critical role in determining the subthreshold electrical excitability of neurons as well as the responsiveness to synaptic inputs. KCNQ2/KCNQ3 current is blocked by linopirdine and XE991, and activated by the anticonvulsant retigabine. Muscarinic agonist oxotremorine-M strongly suppress KCNQ2/KCNQ3 current in cells in which cloned KCNQ2/KCNQ3 channels were coexpressed with M1 muscarinic receptors
Domains: Ion_trans (PF00520), KCNQ_channel (PF03520), KCNQC3-Ank-G_bd (PF11956)

Associated metabolites:
Potassium; 4'-Hydroxydiclofenac (PMID 15598972, 18206251); Linopirdine; Retigabine

Gene Ontology:
Component: cell part; voltage-gated potassium channel complex; potassium channel complex; cation channel complex; ion channel complex; membrane; macromolecular complex; protein complex
Function: ion channel activity; voltage-gated potassium channel activity; potassium channel activity; cation channel activity; transporter activity; ion transmembrane transporter activity; substrate-specific transmembrane transporter activity; transmembrane transporter activity
Process: transmembrane transport; monovalent inorganic cation transport; potassium ion transport; cation transport; ion transport; transport; establishment of localization

References:
PMID 15489334, PMID 11780052, PMID 14759258, PMID 10713961, PMID 9039501, PMID 9425895, PMID 9430594, PMID 9836639, PMID 9827540, PMID 9677360, PMID 11160379, PMID 9872318, PMID 10479678, PMID 11034315, PMID 10788442, PMID 10684873, PMID 10908292, PMID 10953053, PMID 10713399, PMID 10781098, PMID 10323247, PMID 11175290, PMID 11572947, PMID 14534157, PMID 12742592, PMID 17872363, PMID 15249611